Relations of Homo sapiens OR6R1P in Comparative Toxicogenomics Database, through Pathway Commons

OR6R1P is affected by S-(1,2-dichlorovinyl)-L-cysteine [PMID 35811015]; lipopolysaccharide [PMID 35811015].